Organism: Shewanella baltica (strain OS155 / ATCC BAA-1091)

Member: Glucans biosynthesis protein G, gene opgG (Sbal_1896), UniProt A3D3T9
  Location: Periplasm
  Function: Involved in the biosynthesis of osmoregulated periplasmic glucans (OPGs).
  Evidence for the pathway: by sequence model
Member: Glucans biosynthesis glucosyltransferase H, gene opgH (Sbal_1897), UniProt A3D3U0, EC 2.4.1.-
  Location: Cell inner membrane; Multi-pass membrane protein
  Function: Involved in the biosynthesis of osmoregulated periplasmic glucans (OPGs).
  Evidence for the pathway: by sequence model

Pathway: osmoregulated periplasmic glucan (OPG) biosynthesis (glycan metabolism) in Shewanella baltica (strain OS155 / ATCC BAA-1091).
